Caption: Epigenetic and ncRNA-mediated freezing-stress memory under cold stress. Cold stress engages nuclear epigenetic pathways and ncRNAs to modulate freezing tolerance and establish stress memory. Active histone marks (H3K4me3 and H3Ac) increase, promoting the expression of cold-responsive genes and enabling quick reactivation. Prolonged cold induces H3K27me3 deposition at the FLC locus, repressing FLC expression and establishing a long-term cold memory (vernalization). At the same time, promoter hypomethylation (such as rice ACT1) increases expression and can also produce inheritable epialleles. Reduced miRNAs (miR319 and miR397/408/528) release inhibition by targeting transcription factors and enzymes. Cold-induced lncRNAs (including SVK) inhibit RNA polymerase II elongation at CBF1/3 and reduce CBF3 transcription, fine-tuning responses through limiting CBF output; miRNA sponges also derepress targets and increase expression (e.g., PySLD5)
Paper: Molecular mechanisms of plant freezing tolerance: from cold signal perception to adaptive responses. Mingjie Wei, et al. Front Plant Sci. 2026 May 28;17(NA). PMC13253475, F5
Pathway figure: Epigenetic and ncRNA-mediated freezing-stress memory under cold stress
